NR4A1-RXRG complex
Homo sapiens, CORUM

Nur77 (NR4A1) is member of the NR4A subgroup of nuclear receptors. NR4A members are immediate early response genes and can be induced by a diverse range of signals, including growth factors, cytokines, hormones, and neurotransmitters. 9-cis retinoic acid induces rapid CoA ligand recruitment to the NR4A1-PPARG complex.

Synonyms: NUR77-RXRG complex
Functions: nucleus; regulation of DNA-templated transcription; cellular response to hormone stimulus; cellular response to retinoic acid
Drugs: Using bioluminescence resonance energy transfer assays it was shown that Bexarotene increases the formation of the NR4A1-RXRG complex (PMID: 26148973)
Cell line: HEK293 cells
Purification: bioluminescence resonance energy transfer
Reference: PMID 26148973

Subunits (2):
- NR4A1 (nuclear receptor subfamily 4 group A member 1): Nuclear receptor subfamily 4immunitygroup A member 1
- RXRG (retinoid X receptor gamma): Retinoic acid receptor RXR-gamma
